Category: Myocardium
Organism: Homo sapiens
Source: UniProt tissue, tissue

Members (6):
- HACD1, LIMA1, OXCT1, PKP2, PLA2G4F, YBX2